Reaction: S-adenosyl-L-homocysteine (MNXM1102167) + isoformononetin (MNXM8758) = daidzein (MNXM1227) + S-adenosyl-L-methionine (MNXM1363767)
Mass and charge balanced.

The same reaction in each source database:
- KEGG: Daidzein + S-Adenosyl-L-methionine <=> Isoformononetin + S-Adenosyl-L-homocysteine
- MetaCyc: S-adenosyl-L-methionine + daidzein => H+ + isoformononetin + S-adenosyl-L-homocysteine
- ModelSEED: S-Adenosyl-L-methionine + Daidzein = S-Adenosyl-homocysteine + Isoformononetin

Names: S-adenosyl-L-methionine:hydroxyisoflavone 7-O-methyltransferase; R07724; isoflavone 7-O-methyltransferase
EC numbers: 2.1.1.150 (isoflavone 7-O-methyltransferase)
Source identifiers: KEGG R07724, MetaCyc RXN-3481, ModelSEED rxn07538
MetaNetX MNXR111317
